Possible Homo sapiens genes, matched automatically to the figure's text: CDKN1A, TCEAL1, NSG1, H3P16, CDKN2A, H3P10, CDKN2B, MRPL28, SUB1, NXT1, H3P9, SMS, RAI1, ASPRV1, H1-0, H1-1, H1-2, H1-3, H1-4, H1-5, H1-6, H1-7, H1-8, H1-10, H2AB1, H2AJ, H2AZ2, H2AX, MACROH2A1, MACROH2A2, H2AZ1, H2AC1, H2AC6, H2AC7, H2AC12, H2AC14, H2AC21, H2AC20, H2AC25, H2BC1, H2BC3, H2BC5, H2BC9, H2BC11, H2BC12, H2BC13, H2BC14, H2BC15, H2BC17, H2BC18, H2BC19P, H2BC20P, H2BC21, H2BC26, H2BC12L, H2BW2, H2BW1, H3-4, H3-5, H4C7

Caption: Step-wise processes from acute to chronic senescence. Progressing from early senescence induced by effector-mediated cell cycle arrest either to acute or chronic senescence modes, the diagram shows known biological processes associated with each stage of the senescence (bullets on the right). In all senescence cases, CDKI-mediated licensing of Rb proteins leads to an early senescent stage where the cell cycle arrest still could be reversed by manipulation of a single or combination of factors in the pathway of the action, such as inactivation of p16Ink4a or Rb. These early senescent cells while SA-β-Gal positive may or may not have fully developed SMS. Acute senescence is presumably beneficial, where senescent cells are cleared rapidly by the immune system as part of the program associated with embryonic development, regeneration, wound healing or tissue/organ injury repair. This setting contrasts with chronic senescence, which is a response to the slowly accumulating unresolved macromolecular damage, such as telomere erosion, proteotoxicity, DNA damage, and others. Chronic senescence evolves from acute senescence if immune clearance is impaired with age, leading to prolonged arrest and possibly alterations in the SMS. This type of senescence proceeds to full irreversible senescence through the stage associated with senescence reinforcement driven by cellular changes robust processes, such as epigenetic changes associated with heterochomatinization of cell cycle genes, activation of inflammasome and NF-κB–dependent transcriptional program. Although the full spectrum of drivers of this phenotypic switch in vivo is unclear, it likely causes a diversification in SMS that impacts on a local microenvironment and causes local and/or systemic inflammation. This arm of the senescence is detrimental for the tissue and organ homeostasis and probably is an underlying cause of many diseases and pathologies associated with aging.
Paper: Mesenchymal Stem Cells Secretory Responses: Senescence Messaging Secretome and Immunomodulation Perspective. Victoria V. Lunyak, et al. Front Genet. 2017;8:220. PMC5742268, F3
Pathway figure: Step-wise processes from acute to chronic senescence
